MNXR120906: chlorophyllide a reductase

Reaction: 2 a reduced ferredoxin [iron-sulfur] cluster (MNXM169) + H(+) (MNXM1) + ATP (MNXM3) + 3-acetyl-3-devinylchlorophyllide a (MNXM739420) + H2O (WATER) = 2 an oxidized ferredoxin [iron-sulfur] cluster (MNXM178) + ADP (MNXM40333) + bacteriochlorophyllide a (MNXM726545) + phosphate (MNXM9)
Mass and charge balanced.
EC numbers: 1.3.7.15 (chlorophyllide a reductase)

The same reaction in each source database:
- MetaCyc RXN-17425: bacteriochlorophyllide a + ADP + 2 an oxidized ferredoxin [iron-sulfur] cluster + phosphate <= 3-acetyl-3-devinylchlorophyllide a + ATP + 2 a reduced ferredoxin [iron-sulfur] cluster + H2O + H+
